Pathway figure: Lignin biosynthesis pathway and monolignol biosynthesis related gene expression in P
Paper: Transcriptome analysis provides insights into the non-methylated lignin synthesis in Paphiopedilum armeniacum seed. Lin Fang, et al. BMC Genomics. 2020;21:524. PMC7391499, Fig. 5
Automatic matches of the figure's words to Homo sapiens gene names (unchecked): CAD, COMT, DAP

Caption: Lignin biosynthesis pathway and monolignol biosynthesis related gene expression in P. armeniacum. PAL, phenylalanine ammonia lyase; C4H, cinnamate 4-hydroxylase; 4CL, 4-coumarate:CoA ligase; CCR, cinnamoyl-CoA reductase; CAD, cinnamyl alcohol dehydrogenase; C3H, 4-coumarate 3-hydroxylase; HCT, hydroxycinnamoyl-CoA:shikimate/quinate hydroxycinnamoyl transferase; CSE, caffeoyl shikimate esterase; CCoAOMT, caffeoyl-CoA 3-O-methyltransferase; COMT, caffeic acid O-methyltransferase; F5H, ferulate-5-hydroxylase; CAD, cinnamyl alcohol dehydrogenase; POX/LAC, peroxidases/laccase. Gene expression was scaled using the Z-score of FPKM (mean value of three biological replicates) in the heatmap. For each heatmap, the key is located at right side with FPKM values increasing from green to red
